Dimethyl sulfate
KEGG compound C19177

Properties:
- Formula: C2H6O4S
- Exact mass: 125.9987
- Mol weight: 126.13

Cross-references:
- CAS: 77-78-1
- PubChem: 124489849
